Class: voltage-gated ion channel

Ligands:
Endogenous: PGE1 (activator, full agonist; pEC50 6.3; human; PMID 21412339)
Endogenous: PGE2 (activator, full agonist; pEC50 6.3; human; PMID 21412339)
Endogenous: progesterone (activator, full agonist, selective; pEC50 8.1; human; PMID 21412339, 21412338)
Endogenous: PGF1α (activator, full agonist; pEC50 6.3; human; PMID 21412339)
Approved drug: mibefradil (channel blocker, inhibition; pIC50 4.4-4.5; human; PMID 21412338)
Cd2+ (channel blocker, inhibition, non-selective; pIC50 3.7; mouse; PMID 21642646)
NNC55-0396 (channel blocker, inhibition; pIC50 4.6; mouse; PMID 21412339)
NNC55-0396 (channel blocker, inhibition, selective; pIC50 5.7; human; PMID 21412339, 21412338)
Ni2+ (channel blocker, antagonist, non-selective; pIC50 3.5; mouse; PMID 21642646)
ruthenium red (channel blocker, antagonist, non-selective; pIC50 5.0; mouse; PMID 21642646)

Target: CatSper2
Family: CatSper and Two-Pore channels (TPC)
Genes: human CATSPER2; mouse Catsper2; rat Catsper2